# Adinazolam mesylate (USAN)
KEGG drug D02771

Properties:
* Formula: C19H18ClN5. CH4SO3
* Exact mass: 447.1132
* Mol weight: 447.94

Efficacy:
* Antidepressant

Pathways of the targets:
* Neuroactive ligand-receptor interaction (hsa04080)
* GABAergic synapse (hsa04727)

Interactions:
* Drug interaction

Class:
* Neuropsychiatric agent
* DG01914  Anxiolytics, benzodiazepine derivatives

Classification:
* Anatomical Therapeutic Chemical (ATC) classification > N NERVOUS SYSTEM > N05 PSYCHOLEPTICS > N05B ANXIOLYTICS > N05BA Benzodiazepine derivatives > N05BA07 Adinazolam
* Drug groups > Neuropsychiatric agent > DG01914  Anxiolytics, benzodiazepine derivatives > DG00911  Adinazolam
* Target-based classification of drugs > Ion channels > Ligand-gated ion channels > GABA (ionotropic) > GABR

Comment:
* Benzodiazepine derivative
* ATC code: N05BA07
* Chemical structure group: DG00911

Cross-references:
* CAS: 57938-82-6
* PubChem: 17396929
* LigandBox: D02771
* NIKKAJI: J367.749D
